Organism: Homo sapiens

Complexes listed under this subunit:
1. [this subunit] x4 [PDB; PDB:2yy0]

Subunit: MYCBP